Signal transduction by prostaglandin receptor EP2
Prostaglandin receptor EP2 in the crosshairs of anti-inflammation, anti-cancer, and neuroprotection. Jianxiong Jiang and, et al. Trends Pharmacol Sci. ;34(7):413-423. PMC4031445, F2

Signal transduction by prostaglandin receptor EP2. In response to PGE2, EP2 receptor mediates both G protein-dependent and -independent signaling pathways to conduct multiple beneficial and deleterious actions. We hypothesize that the EP2 receptor mediates cellular survival and neuroplasticity mainly via cAMP/PKA/CREB pathway, but inflammation and neurotoxicity via cAMP/Epac/Rap signaling, and cell proliferation and migration via β-arrestin. Signaling cross-talk occurs among these three EP2 downstream pathways, but only the major pathways and effects are indicated.

Automatic matches of the figure's words to Homo sapiens gene names (unchecked): SRC, GSK3B, PFN1, CTNNB1, EGFR
